Pathway figure: Reaction Pathway for the Synthesis of Pentoses from C6-Aldonates
Paper: Carbonyl Migration in Uronates Affords a Potential Prebiotic Pathway for Pentose Production. Ruiqin Yi, et al. JACS Au. 2023 Sep 25;3(9):2522-2535. PMC10523364, S1

Caption: In the top frame is shown the hypothesis proposed by Larralde et al., in which a primitive enzyme can selectively oxidize C6-aldonates at the 3-position to produce 3-oxo-uronate(s) followed by β-decarboxylation to afford a mixture of pentoses. The nonenzymatic pathway proposed here is shown in the bottom frame and starts with a nonselective chemical oxidation of aldonates, yielding a mixture of 2-oxo-, 4-oxo, 5-oxo-, and 6-oxo-uronate regioisomers. These newly formed uronates can undergo carbonyl migration to the 3-position, following β-decarboxylation to pentoses. The proposed pathway by Larralde et al. in was reproduced with permission from ref (). 1995 United States National Academy of Sciences.
